# spindle and kinetochore-associated protein 1
KEGG ortholog K26094
Symbol: SKA1

Functional classification:
KEGG Orthology (KO) > Brite Hierarchies > Protein families: genetic information processing > Chromosome and associated proteins
Chromosome and associated proteins > Eukaryotic type > Centromeric chromatin formation proteins > SAC (spindle assembly checkpoint) factors > Others

Genes in model organisms:
Homo sapiens (human): SKA1
Mus musculus (house mouse): Ska1
Caenorhabditis elegans (nematode): ska-1
Arabidopsis thaliana (thale cress): AT3G60660
Rattus norvegicus (rat): Ska1
Danio rerio (zebrafish): ska1
Oryza sativa japonica (Japanese rice): OsJ_24262

References:
Hanisch A et al. Timely anaphase onset requires a novel spindle and kinetochore complex comprising Ska1 and Ska2. EMBO J 25:5504-15 (2006) doi:10.1038/sj.emboj.7601426
